Ortholog: vasoactive intestinal peptide receptor 2
KEGG ortholog K04590
Symbol: VIPR2

Pathways
  cAMP signaling pathway (map04024)
  Neuroactive ligand-receptor interaction (map04080)
  Hormone signaling (map04081)
  map04900 (map04900)

Genes in model organisms
  Homo sapiens (human): VIPR2
  Mus musculus (house mouse): Vipr2
  Rattus norvegicus (rat): Vipr2
